MNXR115426: Aminoacylproline aminopeptidase

Reaction: a proteinogenic amino acid (MNXM1075) + a peptide with an N-terminal L-proline (MNXM147424) = a peptide with an N-terminal Xaa-L-proline (MNXM148830) + H2O (WATER)
Not balanced or not checked.
EC numbers: 3.4.11.1 (leucyl aminopeptidase); 3.4.11.9 (Xaa-Pro aminopeptidase)

The same reaction in each source database:
- MetaCyc 3.4.11.1-RXN: a peptide with an N-terminal Xaa-L-proline + H2O => a proteinogenic amino acid + a peptide with an N-terminal L-proline + H+
- MetaCyc 3.4.11.9-RXN (Aminoacylproline aminopeptidase; Aminopeptidase P; Proline aminopeptidase): a peptide with an N-terminal Xaa-L-proline + H2O => a proteinogenic amino acid + a peptide with an N-terminal L-proline + H+
